HAP1 (huntingtin-associated protein 1)
Signalling relations curated in SPIKE. Organism: Homo sapiens.

Downstream: HAP1 activates (+) DCTN1. Extracted automatically from Kegg XML filespath:hsa05040
Downstream: HAP1 regulates (effect not stated) HTT. Extracted automatically from Kegg XML filespath:hsa05040
Interacts with: OGA (Y2H) [PMID 16169070]; ZNF691 (IP) [PMID 16169070, 16713569]; NIPSNAP3A (IP) [PMID 16169070, 16713569]; PPOX (IP) [PMID 16169070, 16713569]; PPID (IP) [PMID 16169070, 16713569]; SNAPIN (IP) [PMID 16169070, 16713569]; TOMM20 (IP) [PMID 16169070, 16713569]; PSMD11 (IP) [PMID 16169070, 16713569]; DDX49 (IP) [PMID 16169070, 16713569]; ZNF20 (IP) [PMID 16169070, 16713569]; ZNF24 (IP) [PMID 16169070, 16713569]; ZNF33B (IP) [PMID 15383276, 16169070, 16713569]; CDK5RAP2 (IP) [PMID 16169070, 16713569]; ATP5MF (IP) [PMID 16169070, 16713569]; HTT (IP) [PMID 15383276, 16713569]; TAF1D (Y2H) [PMID 16169070]; BARD1 (IP) [PMID 15383276, 16713569]; C8orf33 (Y2H) [PMID 16169070, 17145710]; LRIF1 (Y2H) [PMID 15383276]; KATNBL1 (Y2H) [PMID 16169070, 17145710]; NDUFB9 (IP) [PMID 16169070, 16713569]; HMOX2 (IP) [PMID 16169070, 16713569]; NEUROD1 (IP) [PMID 16713569]; PCM1 (IP) [PMID 16713569]; PFDN1 (IP) [PMID 16169070, 16713569]
Interacts with: UTP3 (Y2H) [PMID 16169070]; TIMM17A (IP) [PMID 16169070, 16713569]; TSPYL1 (IP) [PMID 16169070, 16713569]; HGS (IP) [PMID 16713569]; TNNT3 (IP) [PMID 16169070, 16713569]; RER1 (IP) [PMID 16169070, 16713569]; INTS6 (Y2H) [PMID 16169070]; SQSTM1 (Y2H) [PMID 16169070]; TBP (IP) [PMID 16713569]; STX5 (IP) [PMID 16169070, 16713569]; COL9A2 (IP) [PMID 16713569]; MPP3 (IP) [PMID 16169070, 16713569]; EIF3E (IP) [PMID 16169070, 16713569]; SRSF4 (IP) [PMID 16169070, 16713569]; CBX8 (IP) [PMID 16169070, 16713569]; CRIP1 (IP) [PMID 16713569]; PDCD7 (IP) [PMID 16169070, 16713569]; DLG3 (Y2H) [PMID 16169070]; NAP1L5 (IP) [PMID 16169070, 16713569]; MRPS9 (IP) [PMID 16169070, 16713569]; CFAP263 (Y2H) [PMID 16169070, 17145710]; RPS10 (IP) [PMID 16169070, 16713569]; RPS25 (IP) [PMID 16169070, 16713569]; CRIP2 (Y2H) [PMID 16169070]; NOP53 (IP) [PMID 16169070, 16713569]
Interacts with: GORAB (IP) [PMID 16713569]